# ARVC

Organism: Mus musculus
Source: PhosphoSitePlus disease-associated sites

Proteins with other changes (1):
- Ryr2 (ryanodine receptor 2, cardiac): G1885-p mutation of site; PMID 18326664
